sulfur reduction II (via polysulfide)

Organisms with evidence: Desulfovibrio desulfuricans, Pyrococcus furiosus, Wolinella succinogenes
Source: MetaCyc

Steps:
1. S0 + HS- => a polysulfide + H+ (RXN-8380; spontaneous)
2. a polysulfide + H2 => hydrogen sulfide + a polysulfide (EC 1.12.98.4; RXN-8269)
   enzyme: sulfide dehydrogenase [Pyrococcus furiosus], encoded by shyC (PF1330) + shyB (PF1329); cofactors: a [4Fe-4S] iron-sulfur cluster, FAD; activated by a [2Fe-2S] iron-sulfur cluster
   enzyme: sulfur reductase [Pyrococcus furiosus], encoded by hydC (PF0892)
   enzyme: polysulfide reductase [Wolinella succinogenes], encoded by psrA (WS0116) + psrB (WS0117) + psrC (WS0118); cofactors: bis(guanylyl molybdopterin) cofactor, a [4Fe-4S] iron-sulfur cluster
   enzyme: sulfide dehydrogenase [Pyrococcus furiosus], encoded by hydB

Genes (7): shyC, shyB, hydC, psrA, psrB, psrC, hydB

Identifier: PWY-5364
Synonyms: polysulfide respiration; polysulphide respiration
Pathway class: Sulfur Reduction
Expected taxonomic range: Bacteria; Archaea
References: PMID 16346781, 16348181, 16349107, 11856339, 229785, 1597189, 12949162, 7961401, 16535613

Summary:
General Background

The ability to reduce sulfur using H2 or organic substrates as electron donors is widespread among thermophiles. It is mostly found in hyperthermophilic archea living in volcanic habitats, and in mesophilic and thermophilic bacteria living in anoxic marine or brackish sediments, fresh water sediments, bovine rumen, hot water pools from solfataric fields, and volcanic hot springs [Hedderich99]. Some methanogens, especially the thermophilic and hyperthermophilic members of the genera Methanopyrus, Methanobacterium, Methanothermus, and Methanococcus are also able to reduce elemental sulfur to hydrogen sulfide [Stetter83].

Some of the organisms (including members of the archaebacterial genera Pyrococcus, Thermoproteus, Pyrodictum, Acidianus, Acidianus, Stygiolobus and Pyrobaculum) are able to use H2 and S0 as the sole energy source. These organisms must couple sulfur reduction to ADP phosphorylation. The majority of sulfur reducers, however, grow organotrophically, and can utilize complex substrates such as proteins. Since some of these organisms excrete organic products such as acetate or isovalerate, the metabolic significance of sulfur reduction in them is less clear [Schauder93].

Elemental sulfur is not a good substrate for enzymatic reactions because its solubility in water is very low (5 μg/L at 25 °) [Boulegue78]. One mechanism that solves the problem is the conversion of the sulfur ring to a more soluble sulfur intemediate (sometimes referred to as activated sulfur) prior to reduction [PMID 16346781]. This mechanism has been documented in Wolinella succinogenes, in which the soluble compound has been shown to be a polysulfide [Klimmek91] (see sulfur reduction II (via polysulfide)).

A second possibility is the physical attachment of the microbes to the elemental sulfur, resulting in a direct conversion of sulfur to sulfide. Such physical attachment has been shown to be important during aerobic sulfur oxidation by Acidithiobacillus ferrooxidans [PMID 16349107, 16535613]. In addition, a recently purified sulfur reductase from the acidophilic hyperthermophile Acidianus ambivalens was shown to oxidize elemental sulfur in vitro without the need for hydrogen sulfide [PMID 12949162]. Since polysulfides are unstable at low pH, it is possible that S0 is the actual substrate for acidophilic organisms. With the exception of a few organisms, it is still not clear which of these two possible mechanisms is used by the different sulfur reducers.

About This Pathway

Elemental sulfur, while having little solubility, is readily converted to polysulfide in aqueous solutions containing sulfide. The sulfur ring is cleaved by a nucleophilic attack of the sulfide, forming a linear polysulfide, as shown in the equation:

n S0 + HS- → (sulfide)n+1 + H+

Evidence gathered from experiments with several different bacteria and archaea suggested that a sulfur solubilization step is involved in the reduction of elemental sulfur. For example, sulfur reduction by membrane fractions of Sulfurospirillum deleyianum was facilitated by the addition of sulfide to the medium [Zoephel88], and polysulfides were involved in sulfur reduction by Desulfovibrio desulfuricans [Cammack84].

A study about the role of polysulfides in sulfur reduction by the hyperthermophilic archaeon Pyrococcus furiosus found that the organism does not need to be in direct contact with the sulfur to metabolize it, and that polysulfides serve as substrates for sulfur reduction [PMID 16348181]. A cytoplasmic sulfhydrogenase II was isolated from this organism that catalyzed the reduction of polysulfide to hydrogen sulfide with NADPH as the electron accpetor [PMID 7961401].

In some strains of sulfate reducing bacteria, the sulfur reductase appears to be cytochrome c3. Purified cytochromes from Desulfovibrio desulfuricans strain Norway 4 and another sulfate-reducing strain were able to reduce colloidal sulfur to hydrogen sulfide in vitro [PMID 229785].

Perhaps the best characterized system is found in Wolinella succinogenes, where it has been shown that the main substrate for sulfur reduction is polysulfides [Klimmek91]. A reductase that was originally purified from this bacterium as sulfur reductase [Schroeder88] was eventually renamed to polysulfide reductase [PMID 1597189], and the genes encoding it were cloned and sequenced. This enzyme is a membrane-bound molybdoenzyme, which oxidizes S0 with electrons obtained from either a hydrogenase or a formate dehydrogenase, through a methyl-menaquinone-6 electron carrier [PMID 11856339].

It should be noted that in addition to this polysulfide reductase, Wolinella succinogenes appears to have another sulfur/polysulfide reductase, as mutants lacking this enzyme were still able to grow by the reduction of either elemental sulfur or polysulfides, although the growth yield was about 25% of that obtained by the wild type [Ringel96].
